2.4.1
Organism: Homo sapiens
Source: Almen2009, classes

Members (53):
- B3GALNT1, B3GAT2, B4GALT1, B4GALT7, CSGALNACT2, DAD1, DDOST, EXT1, EXTL3, FUT2, FUT4, FUT5, FUT6, FUT7, FUT8, FUT9, GALNT1, GALNT11, GALNT14, GALNT16, GALNT18, GALNT3, GALNT7, GALNT9, GALNTL5, GCNT2, GCNT3, HAS2, MGAT1, MGAT5, PIGA, PIGC, PIGH, PIGP, PIGQ, POMT1, POMT2, STT3A, STT3B, UGCG, UGT1A3, UGT2A1, UGT2A2, UGT2A3, UGT2B10, UGT2B11, UGT2B15, UGT2B28, UGT2B4, UGT2B7
- UGT3A1, UGT3A2, UGT8